Pathway figure: A simple answer to complex questions: C. elegans as an experimental model for examining the DNA damage response and disease genes
Paper: A simple answer to complex questions: C. elegans as an experimental model for examining the DNA damage response and disease genes. Matthias Rieckher, et al. J Cell Physiol. ;233(4):2781-2790. PMC5562273, F2
Automatic matches of the figure's words to Homo sapiens gene names (unchecked): DDB1, XPC, TF, XPA, ERCC1

Caption: The scheme shows the NER factors that have been studied most extensively in the nematode. The damage is recognized either via GG-NER factors DDB-1 or XPC-1, or via TC-NER, in which CSB-1 and CSA-1 interact with the stalled RNA polymerase II. Both pathways employ a common core mechanism that is distinguished in DNA unwinding, damage excision and DNA synthesis to fill the gap.
